Caption: Nutritional molecular pathways connected to immunity. In the insulin/insulin-like signalling (IIS) pathway, insulin-like peptides (ILPs) and insulin-like growth factors (IGFs) bind to the insulin receptor and CHICO receptor substrate. Phosfatidylinositol-3-OH kinase (Pi3K) activates the phosphatidylinositol (PiP2 to PiP3) reaction ultimately promoting cell differentiation, and organ growth and thereby an increase in lifespan (Pan and Finkel, 2017). The AGC family kinase AKT inhibits the Forkhead box O subfamily of gene (FOXO). The FOXO proteins play an antioxidant role and regulate the autophagy process. TOR pathway is stimulated by growth factors and free amino acids but inhibited by hypoxia and ATP depletion (Abraham, 2009). TOR is a serine/threonine protein kinase belonging to the phosphoinositide 3-kinase-related family, which is highly conserved among eukaryotes (Pan and Finkel, 2017). Pi3K plays a role in the TOR pathway when it is stimulated by growth factors, activating AKT. Yellow, purple and green stars indicate relationship with antioxidants, immune pathways, and nutrition, respectively (Abraham, 2009; Emlen et al., 2012; Koyama et al., 2013; McMenamin et al., 2018)
Paper: Climate change-induced stress in the honey bee Apis mellifera L.- a genetic review. Soledad Sagastume, et al. Front Physiol. 2025;16(NA). PMC12484183, F4
Pathway figure: Nutritional molecular pathways connected to immunity
